A KEGG ortholog group

Functional classification
  KEGG Orthology (KO) > Brite Hierarchies > Protein families: genetic information processing > Mitochondrial biogenesis
  KEGG Orthology (KO) > Brite Hierarchies > Protein families: signaling and cellular processes > Transporters
  Mitochondrial biogenesis > Mitochondrial protein import machinery > Outer membrane > MIM complex
  Transporters > Other transporters > Pores ion channels

Name of this ortholog: mitochondrial import protein 1
KEGG ortholog K28711
Symbol: MIM1

Genes in model organisms
  Saccharomyces cerevisiae (budding yeast): MIM1
  Schizosaccharomyces pombe (fission yeast): mim1

Cross-references
  TC: 1.B.33.3.1

References
  Kruger V et al. Identification of new channels by systematic analysis of the mitochondrial outer membrane. J Cell Biol 216:3485-3495 (2017) PMID:28916712
  Waizenegger T et al. Mim1, a protein required for the assembly of the TOM complex of mitochondria. EMBO Rep 6:57-62 (2005) PMID:15608614
